MNXR164814: reaction in the MetaNetX namespace

Reaction: 3beta-Hydroxy-5alpha-cholest-7-ene-4alpha-carboxylate (MNXM36970) + 6 an oxidized b-type cytochrome (MNXM726594) + 4 H2O (WATER) = 6 a reduced b-type cytochrome (MNXM726611) + 3 O2 (MNXM735438) + 4alpha-methyl-5alpha-cholest-7-en-3beta-ol (MNXM736078)
Not balanced or not checked.
Compounds:
- 3beta-Hydroxy-5alpha-cholest-7-ene-4alpha-carboxylate (MNXM36970; chebi:1720), C28H46O3, charge 0, SMILES CC(C)CCC[C@@H](C)[C@H]1CC[C@H]2C3=CC[C@H]4[C@H](C(=O)O)[C@@H](O)CC[C@]4(C)[C@H]3CC[C@]12C
- an oxidized b-type cytochrome (MNXM726594; metacycM:Cytochromes-B-Oxidized), C34H30FeN4O4*, charge -1, SMILES [*][Fe-]123N4C5=CC6=[N+]1C(=CC1=C(C=C)C(C)=C(C=C7C(C)=C(CCC(=O)[O-])C(=[N+]72)C=C4C(CCC(=O)[O-])=C5C)N13)C(C)=C6C=C
- H2O (WATER; mnx:WATER), H2O, charge 0, SMILES [H]O[H]
- a reduced b-type cytochrome (MNXM726611; metacycM:Cytochromes-B-Reduced), C34H30FeN4O4*, charge -2, SMILES [*][Fe-2]123N4C5=CC6=[N+]1C(=CC1=C(C=C)C(C)=C(C=C7C(C)=C(CCC(=O)[O-])C(=[N+]72)C=C4C(CCC(=O)[O-])=C5C)N13)C(C)=C6C=C
- O2 (MNXM735438; chebi:15379), O2, charge 0, SMILES O=O
- 4alpha-methyl-5alpha-cholest-7-en-3beta-ol (MNXM736078; chebi:18378), C28H48O, charge 0, SMILES CC(C)CCC[C@@H](C)[C@H]1CC[C@H]2C3=CC[C@H]4[C@H](C)[C@@H](O)CC[C@]4(C)[C@H]3CC[C@]12C
EC numbers: 1.14.18.M9

The same reaction in each source database:
- MetaCyc RXN-20440: 4alpha-methyl-5alpha-cholest-7-en-3beta-ol + 6 a ferrocytochrome b5 + 3 dioxygen + 5 H+ => 4alpha-carboxy-5alpha-cholest-7-en-3beta-ol + 6 a ferricytochrome b5 + 4 H2O
